Coenzyme A biosynthesis in Malacoplasma penetrans (strain HF-2) (Mycoplasma penetrans)

Class: Cofactor biosynthesis

Sub-pathway: CoA from (R)-pantothenate
Step 1 of 5: Type III pantothenate kinase, gene coaX (MYPE10210), UniProt Q8EUB0, EC 2.7.1.33
  (R)-pantothenate + ATP = (R)-4'-phosphopantothenate + ADP + H(+) [RHEA:16373]
  Cofactors: NH4(+), K(+)
  Location: Cytoplasm
  Evidence for the pathway: by sequence model
Step 4 of 5: Phosphopantetheine adenylyltransferase, gene coaD (MYPE9650), UniProt Q8EUG2, EC 2.7.7.3
  (R)-4'-phosphopantetheine + ATP + H(+) = 3'-dephospho-CoA + diphosphate [RHEA:19801]
  Cofactors: Mg(2+)
  Location: Cytoplasm
  Evidence for the pathway: by sequence model
